Complex: Itga-Itgb1-Ppap2b complex
Species: Mus musculus
Database: CORUM
Synonyms: integrin complex
Functions: cell adhesion; blood vessel development; vasculature development; plasma membrane
Purification: affinity chromatography technologies
Reference: PMID 16099422

Subunits (3):
- Itga5 (integrin alpha 5 (fibronectin receptor alpha)): Integrin alpha-5
- Itgb1 (integrin beta 1 (fibronectin receptor beta)): Integrin beta-1
- Plpp3 (phospholipid phosphatase 3): Phospholipid phosphatase 3
